Exchange in Faecalibacterium prausnitzii
Subsystem of OptFlux repository model iFap484, a genome-scale metabolic model of Faecalibacterium prausnitzii. It holds 26 reactions and 2 genes.

reaction | equation | compartment | EC | gene rule | PMID
Glycine transport via diffusion (extracellular to periplasm) | Glycine_C2H5NO2 [boundary] ⇌ Glycine_C2H5NO2 [extraorganism] | several | - | FAEPRAA2165_00412 and FAEPRAA2165_02611 | -
L-rhamnose transport via diffusion (extracellular to periplasm) | L-Rhamnose_C6H12O5 [boundary] ⇌ L-Rhamnose_C6H12O5 [extraorganism] | several | - | - | -
Boundary reactions, boundary, both ways: Ammonium_H3N; Phosphate_H3O4P; L-Methionine_C5H11NO2S; L-Valine_C5H11NO2; L-Isoleucine_C6H13NO2; L-Leucine_C6H13NO2; L-Threonine_C4H9NO3; L-Proline_C5H9NO2; L-Alanine_C3H7NO2; L-Serine_C3H7NO3; L-Glutamine_C5H10N2O3; L-Cysteine_C3H7NO2S; L-Tryptophan_C11H12N2O2; Nicotinate_C6H5NO2; Thiamin_C12H17N4OS.
Boundary reactions, extraorganism, both ways: H2O_H2O; Succinate_C4H6O4; Glycolaldehyde_C2H4O2; Hydrogen sulfide_H2S.
Boundary reactions, boundary, leaves the system: Acetate_C2H4O2.
Boundary reactions, extraorganism, leaves the system: CO2_CO2; Butyrate_C4H8O2; L-Lactate_C3H5O3; Formate_CH2O2.

Genes: FAEPRAA2165_00412, FAEPRAA2165_02611